Igfbp3 (MGI:MGI:96438)
GO-CAM causal activity model. Organism: Mus musculus.

Annotated activities:
- Igfbp3 has fibronectin binding [direct assay: PMID 19236847]
- Igfbp3 has insulin-like growth factor binding; input Igf1 [physical interaction: PMID 7679139]
- Igfbp3 acts causally upstream of or within regulation of cell growth [genetic interaction: PMID 16675541]
- Igfbp3 acts causally upstream of or within regulation of glucose metabolic process [genetic interaction: PMID 16675541]
- Igfbp3 acts causally upstream of or within negative regulation of cell population proliferation [sequence orthology: GO_REF:0000008]
- Igfbp3 acts causally upstream of or within regulation of growth [genetic interaction: PMID 16675541]
- Igfbp3 acts causally upstream of or within positive regulation of MAPK cascade [genetic interaction: PMID 16675541]
- Igfbp3 acts causally upstream of or within protein phosphorylation [sequence orthology: PMID 17434920]
- Igfbp3 acts causally upstream of or within negative regulation of protein phosphorylation [sequence orthology: PMID 17591901]
- Igfbp3 acts causally upstream of or within positive regulation of insulin-like growth factor receptor signaling pathway [genetic interaction: PMID 16675541]
- Igfbp3 acts causally upstream of or within type B pancreatic cell proliferation (occurs in islets of Langerhans; acts on population of type B pancreatic cell) [genetic interaction: PMID 16675541]
Other statements:
- Igfbp3 (located in extracellular region (part of serum)) [direct assay: PMID 7679139]
- Igfbp3 (located in nucleus) [sequence orthology: PMID 17434920]